calcidiol + UDP-alpha-D-glucuronate = calcidiol 3-O-(beta-D-glucuronide) + UDP + H(+)
Rhea reaction RHEA:55844

Left side:
- calcidiol: CHEBI:17933; formula C27H44O2, charge 0; SMILES C=C1CC[C@H](O)C/C1=C/C=C1\CCC[C@]2(C)[C@@H]([C@H](C)CCCC(C)(C)O)CC[C@@H]12
- UDP-alpha-D-glucuronate [UDP-α-D-glucuronate(3−)]: CHEBI:58052; formula C15H19N2O18P2, charge -3; SMILES O=C([O-])[C@H]1O[C@H](OP(=O)([O-])OP(=O)([O-])OC[C@H]2O[C@@H](n3ccc(=O)[nH]c3=O)[C@H](O)[C@@H]2O)[C@H](O)[C@@H](O)[C@@H]1O
Right side:
- calcidiol 3-O-(beta-D-glucuronide) [calcidiol 3-O-(β-D-glucuronate)]: CHEBI:139278; formula C33H51O8, charge -1; SMILES C=C1CC[C@H](O[C@@H]2O[C@H](C(=O)[O-])[C@@H](O)[C@H](O)[C@H]2O)C/C1=C/C=C1\CCC[C@]2(C)[C@@H]([C@H](C)CCCC(C)(C)O)CC[C@@H]12
- UDP [UDP(3−)]: CHEBI:58223; formula C9H11N2O12P2, charge -3; SMILES O=c1ccn([C@@H]2O[C@H](COP(=O)([O-])OP(=O)([O-])[O-])[C@@H](O)[C@H]2O)c(=O)[nH]1
- H(+) [hydron]: CHEBI:15378; formula H, charge 1; SMILES [H+]
Reaction SMILES (left to right): [H][C@@]12CC[C@]([H])([C@H](C)CCCC(C)(C)O)[C@@]1(C)CCC/C2=C\C=C1\C[C@@H](O)CCC1=C.O=C1C=CN([C@@H]2O[C@H](COP(=O)([O-])OP(=O)([O-])O[C@H]3O[C@H](C(=O)[O-])[C@@H](O)[C@H](O)[C@H]3O)[C@@H](O)[C@H]2O)C(=O)N1>>[H][C@@]12CC[C@]([H])([C@H](C)CCCC(C)(C)O)[C@@]1(C)CCC/C2=C\C=C1\C[C@@H](O[C@@H]2O[C@H](C(=O)[O-])[C@@H](O)[C@H](O)[C@H]2O)CCC1=C.O=C1C=CN([C@@H]2O[C@H](COP(=O)([O-])OP(=O)([O-])[O-])[C@@H](O)[C@H]2O)C(=O)N1.[H+]
Status: approved, chemically balanced.
Gene Ontology function: GO:0015020 glucuronosyltransferase activity
Specific form of: alcohol glucuronate acceptor + UDP-alpha-D-glucuronate = a beta-D-glucuronoside + UDP + H(+) (RHEA:63692)

Enzymes curated in Swiss-Prot (2 proteins, 2 organisms):
- Homo sapiens (Human): UGT1A4, UDP-glucuronosyltransferase 1A4 (P22310; physiological direction left-to-right; experimental; PMID:24641623)
- Oryctolagus cuniculus (Rabbit): Ugt1a4, UDP-glucuronosyltransferase 1A4 (Q28612; physiological direction left-to-right; by similarity)

Literature: PMID:24641623
